vax1 (ZFIN:ZDB-GENE-030904-9)
GO-CAM causal activity model. Organism: Danio rerio.

Annotated activities:
- vax1 acts causally upstream of or within negative regulation of intrinsic apoptotic signaling pathway by p53 class mediator [PMID 23669349]
- vax1 acts causally upstream of or within closure of optic fissure [PMID 12538521]
- vax1 acts causally upstream of or within regulation of retinal ganglion cell axon guidance [PMID 12538521]
- vax1 acts causally upstream of or within retina morphogenesis in camera-type eye [PMID 23669349]
- vax1 acts causally upstream of or within retina development in camera-type eye [PMID 12538521]
- vax1 acts causally upstream of or within optic nerve development [PMID 12538521]